Reaction: UDP-3-N-(3-hydroxytetradecanoyl)-2-N-acetylglucosediamine + H2O = UDP-3-N-(3-hydroxytetradecanoyl)-glucose-2,3-diamine + acetate
Not balanced or not checked.

The same reaction in each source database:
- BiGG: Acetate + UDP-3-N-(3-hydroxytetradecanoyl)-glucose-2,3-diamine = H2O H2O + UDP-3-N-(3-hydroxytetradecanoyl)-2-N-acetylglucosediamine

Names: UDP-3-N-2-N-acetylglucosediamine deacetylase

Source identifiers: BiGG UHGADAN
MetaNetX MNXR105111
